Protein: PDCD4 (programmed cell death 4)
Organism: Homo sapiens
Source: PhosphoSitePlus regulatory sites
Protein type: Apoptosis; Tumor suppressor
UniProt: Q53EL6

Modified sites with a known effect (5):
- S67 phosphorylation: KRRLRKNsSRDSGRG | function: protein degradation; molecular association, regulation; ubiquitination | process: cell cycle regulation; translation, altered; apoptosis, induced; cell growth, altered | protein binding: BTRC (induced) | PMID 17053147; 38081915
- S71 phosphorylation: RKNSSRDsGRGDSVS | function: protein degradation; molecular association, regulation | process: cell cycle regulation; translation, altered; cell growth, altered | protein binding: BTRC (induced) | PMID 17053147
- S76 phosphorylation: RDSGRGDsVSDSGSD | function: protein degradation; molecular association, regulation | process: cell motility, induced; cell growth, induced | protein binding: 14-3-3 beta (induced); BTRC (induced) | PMID 17053147; 25002506; 27028868
- R110 methylation: RSRSGKGrGLPKKGG | function: enzymatic activity, induced | process: carcinogenesis, induced; cell growth, induced | note: Coexpression with PRMT5 with PDCD4-R110 and catalytic activity of both, are necessary for enhanced tumor growth. | PMID 21700716
- S457 phosphorylation: RGRKRFVsEGDGGRL | function: protein degradation; molecular association, regulation; ubiquitination; intracellular localization | process: cell motility, induced; cell growth, induced | protein binding: 14-3-3 beta (induced) | PMID 16357133; 20661426; 25002506; 27028868
